3-aminobenzoic acid
Mus musculus, Comparative Toxicogenomics Database, MeSH C044855

Interactions in context:
- [INS1 protein co-treated with 3-aminobenzoic acid] results in increased activity of GPD1 protein (PMID 2523799)
